# Proprotein convertase subtilisin/kexin type 9 (gene PCSK9, UniProt Q8NBP7, HMDBP07935, locus 1p32.3); also called NARC-1, Neural apoptosis-regulated convertase 1, PC9, Proprotein convertase 9, Subtilisin/kexin-like protease PC9

Organism: Homo sapiens
EC: 3.4.21.-
Location: Secreted
General function: Involved in serine-type endopeptidase activity
Specific function: May be implicated in the differentiation of cortical neurons and may play a role in cholesterol homeostasis
Domains: Peptidase_S8 (PF00082), Inhibitor_I9 (PF05922)

## Associated metabolites
Calcium

## Gene Ontology
Function: serine-type endopeptidase activity; endopeptidase activity; identical protein binding; peptidase activity, acting on l-amino acid peptides; peptidase activity; binding; protein binding; catalytic activity; hydrolase activity
Process: metabolic process; negative regulation of catalytic activity; negative regulation of molecular function; regulation of molecular function; macromolecule metabolic process; biological regulation; proteolysis; protein metabolic process

## References
PMID 14702039, PMID 16710414, PMID 18669648, PMID 17081983, PMID 19319977, PMID 17971861, PMID 12552133, PMID 14622975, PMID 19191301, PMID 12730697, PMID 16465619